Olfr126 (MGI:MGI:2177509)
Organism: Mus musculus
Type: Gene Ontology causal activity model

Annotated activities:
- Or14j5 acts causally upstream of or within sensory perception of smell [sequence alignment: PMID 14611657]
- Or14j5 acts causally upstream of or within G protein-coupled receptor signaling pathway [sequence alignment: PMID 14611657]
- Or14j5 has olfactory receptor activity [sequence alignment: PMID 14611657]
Other statements:
- Or14j5 (located in membrane) [sequence alignment: PMID 14611657]